Metabolic pathway of thel-fucose system and its intersection with ethylene glycol (EG) metabolism
From plastic waste to bioprocesses: Using ethylene glycol from polyethylene terephthalate biodegradation to fuel Escherichia coli metabolism and produce value-added compounds. Alexandra Balola, et al. Metab Eng Commun. 2024 Dec;19(NA). PMC11667706, F5

Metabolic pathway of thel-fucose system and its intersection with ethylene glycol (EG) metabolism. The metabolization of l-fucose is dependent of l-fucose permease (fucP), l-fucose isomerase (fucI), l-fuculose kinase (fucP), l-fuculose-1-phosphate aldolase (fucA), and NADH dependent l-1,2-propanediol oxidoreductase (fucO). Under anaerobiosis, FucO reduces l-lactaldehyde to propanediol which is excreted via a facilitator (Lu et al., 1998). Under aerobic conditions, l-lactaldehyde is instead oxidized to l-lactate by a NAD+-dependent oxidoreductase (aldA). l-lactate is further oxidized to pyruvate and enters central metabolism. Due to enzyme promiscuity, FucO can oxidize both propanediol and EG into their aldehydes, l-lactaldehyde and glycolaldehyde, respectively. Thus, when EG is available, it is oxidized to GA by the NAD+-dependent dehydrogenase function of FucO, and GA is converted to glycolate by AldA. Glycolate can then enter central metabolism via the oxidation pathway and/or the glyoxylate shunt. Abbreviations: EG, ethylene glycol; GA, glycolaldehyde; l-fucolose-1-P, l-fuculose-1-phosphate. Created with BioRender.com
